Lipopolysaccharide Biosynthesis / Recycling in an organism that the file does not name
Subsystem of Published model iCB925, a genome-scale metabolic model of an organism that the file does not name. It holds 1 reaction and 1 gene.
The model file names no subsystems; reactions are grouped by the subsystem or pathway that their identifiers have in BiGG, VMH, KEGG or MetaCyc, so a group may be only a fragment of its pathway.

1. UDP-3-O-(3-hydroxymyristoyl)glucosamine acyltransferase (U23GAAT), EC 2.3.1.191
   3hmrsACP + u3hga => ACP + h + u23ga  (cytoplasm)
   Genes: Cbei_4709